Pathway: chlorophyll biosynthesis (light-independent)
Organism: Cycas taitungensis (Prince sago) (Cycas taiwaniana)

Class: Porphyrin-containing compound metabolism

Member: Light-independent protochlorophyllide reductase subunit B, gene chlB, UniProt A6H5E7, EC 1.3.7.7
  chlorophyllide a + oxidized 2[4Fe-4S]-[ferredoxin] + 2 ADP + 2 phosphate = protochlorophyllide a + reduced 2[4Fe-4S]-[ferredoxin] + 2 ATP + 2 H2O [RHEA:28202]
  Cofactors: [4Fe-4S] cluster
  Location: Plastid, chloroplast
  Function: Component of the dark-operative protochlorophyllide reductase (DPOR) that uses Mg-ATP and reduced ferredoxin to reduce ring D of protochlorophyllide (Pchlide) to form chlorophyllide a (Chlide). This reaction is light-independent. The NB-protein (ChlN-ChlB) is the catalytic component of the complex.
  Evidence for the pathway: by sequence model
Member: Light-independent protochlorophyllide reductase iron-sulfur ATP-binding protein, gene chlL, UniProt A6H5Q2, EC 1.3.7.7
  chlorophyllide a + oxidized 2[4Fe-4S]-[ferredoxin] + 2 ADP + 2 phosphate = protochlorophyllide a + reduced 2[4Fe-4S]-[ferredoxin] + 2 ATP + 2 H2O [RHEA:28202]
  Cofactors: [4Fe-4S] cluster
  Location: Plastid, chloroplast
  Evidence for the pathway: by sequence model
Member: Light-independent protochlorophyllide reductase subunit N, gene chlN, UniProt A6H5Q1, EC 1.3.7.7
  chlorophyllide a + oxidized 2[4Fe-4S]-[ferredoxin] + 2 ADP + 2 phosphate = protochlorophyllide a + reduced 2[4Fe-4S]-[ferredoxin] + 2 ATP + 2 H2O [RHEA:28202]
  Cofactors: [4Fe-4S] cluster
  Location: Plastid, chloroplast
  Function: Component of the dark-operative protochlorophyllide reductase (DPOR) that uses Mg-ATP and reduced ferredoxin to reduce ring D of protochlorophyllide (Pchlide) to form chlorophyllide a (Chlide). This reaction is light-independent. The NB-protein (ChlN-ChlB) is the catalytic component of the complex.
  Evidence for the pathway: by sequence model
